Serrated Pathway to Colorectal Cancer
Genetics of the Serrated Pathway to Colorectal Cancer. Dmitriy Kedrin, et al. Clin Transl Gastroenterol. 2015 Apr;6(4):e84. PMC4459531, F1

Serrated Pathway to Colorectal Cancer. Schematic comparing the mutational changes involved from normal mucosa to colorectal cancer. The top half represents the conventional pathway to colorectal cancer, with the most frequent mutational events described. The bottom half demonstrates common events in the serrated pathway.

Candidate Homo sapiens genes, from OCR of the figure and alias matching: KRAS, TP53, APC, BRAF, CDKN2A, MLH1
